Pathway figure: Live from the Liver: Hepatocyte IL-7
Paper: Live from the Liver: Hepatocyte IL-7. Scott K. Durum, et al. Immunity. 2009 Mar 20;30(3):320-321. PMC6326359, F1
Automatic matches of the figure's words to Homo sapiens gene names (unchecked): IL7R, TLR6, TLR1, TLR2, IL7, TLR10, TLR3, CD8B, TLR8, TLR9, TLR7, CD4, TLR5, CD8A, TLR4

Caption: Type I IFN acts on hepatocytes, inducing IL-7 expression and release. IL-7 then prolongs the survival of naive and memory T cells.
